An enzyme

Reaction
- Cleavage of Asn3!Gln, His10!Leu and Ala14!Leu in the insulin B chain, and the bond Z-Gly-Pro!Leu-Gly-Pro in a small molecule substrate of microbial collagenase

This enzyme is trimerelysin II.
EC 3.4.24.53
Class: Hydrolases > Acting on peptide bonds (peptidases) > Metalloendopeptidases
Also called: Trimeresurus metalloendopeptidase II; proteinase H2; H2-proteinase

Comment
- A 24 kDa nonhemorrhagic endopeptidase from the venom of the habu snake (Trimeresurus flavoviridis). In peptidase family M12 (astacin family)

History
- EC 3.4.24.53 created 1992

References
- Takahashi T and Ohsaka A. Purification and characterization of a proteinase in the venom of Trimeresurus flavoviridis. Complete separation of the enzyme from hemorrhagic activity. Biochim Biophys Acta 198:293-307 (1970) PMID:4984550
- Takeya H et al. Primary structure of H2-proteinase, a non-hemorrhagic metalloproteinase, isolated from the venom of the habu snake, Trimeresurus flavoviridis. J Biochem (Tokyo) 106:151-7 (1989) PMID:2777746
